MNXR188009: reaction in the MetaNetX namespace

Reaction: 2-cis-(+)-abscisic aldehyde (MNXM1998) + Flavin (MNXM729101) + 2 H2O (WATER) = Reduced flavin (MNXM728242) + O2 (MNXM735438) + abscisic alcohol (MNXM739535)
Not balanced or not checked.
Compounds:
- 2-cis-(+)-abscisic aldehyde (MNXM1998; chebi:31157), C15H20O3, charge 0, SMILES CC1=CC(=O)CC(C)(C)[C@@]1(O)/C=C/C(C)=C\C=O
- Flavin (MNXM729101; seedM:cpd11630), C12H9N4O2*, charge 0, SMILES [*]N1C2=CC(C)=C(C)C=C2N=C2C(=O)NC(=O)N=C21
- H2O (WATER; mnx:WATER), H2O, charge 0, SMILES [H]O[H]
- Reduced flavin (MNXM728242; seedM:cpd21035), C12H11N4O2*, charge 0, SMILES [*]N1C2=CC(C)=C(C)C=C2NC2C(=O)NC(=O)N=C21
- O2 (MNXM735438; chebi:15379), O2, charge 0, SMILES O=O
- abscisic alcohol (MNXM739535; chebi:22145), C15H22O3, charge 0, SMILES CC1=CC(=O)CC(C)(C)[C@@]1(O)/C=C/C(C)=C\CO

The same reaction in each source database:
- ModelSEED rxn48446: O2 + Abscisic alcohol + Reduced flavin = 2 H2O + H+ + Abscisic aldehyde + Flavin
